St6galnac5: innate immunity interactions
Curated in InnateDB. Organism: Mus musculus.

- Stat4 interacts with St6galnac5 (transcriptional regulation; St6galnac5 dna). chromatin immunoprecipitation array, CD4-positive helper T cell, PMID 19710469